Cyclic nucleotide-gated cation channel beta-1 (gene CNGB1, UniProt Q28181, BMDBP01995)

Organism: Bos taurus
Type: enzyme
General function: Involved in cAMP binding
Specific function: Subunit of cyclic nucleotide-gated (CNG) channels, nonselective cation channels, which play important roles in both visual and olfactory signal transduction. When associated with CNGA1, it is involved in the regulation of ion flow into the rod photoreceptor outer segment (ROS), in response to light-induced alteration of the levels of intracellular cGMP (By similarity).

Associated metabolites
Cyclic AMP